An enzyme

## Reaction
- (1) ATP + cholate + CoA = AMP + diphosphate + choloyl-CoA
- (2) ATP + (25R)-3alpha,7alpha,12alpha-trihydroxy-5beta-cholestan-26-oate + CoA = AMP + diphosphate + (25R)-3alpha,7alpha,12alpha-trihydroxy-5beta-cholestanoyl-CoA

## Reactions in KEGG
- ATP + 3alpha,7alpha-Dihydroxy-5beta-cholestanate + CoA <=> AMP + Diphosphate + 3alpha,7alpha-Dihydroxy-5beta-cholestanoyl-CoA (R04507)
- 3alpha,7alpha,12alpha-Trihydroxy-5beta-cholestanoate + ATP + CoA <=> (25R)-3alpha,7alpha,12alpha-Trihydroxy-5beta-cholestan-26-oyl-CoA + AMP + Diphosphate (R08733)
- 3alpha,7alpha-Dihydroxy-5beta-cholestanate + ATP + CoA <=> (25R)-3alpha,7alpha-Dihydroxy-5beta-cholestanoyl-CoA + AMP + Diphosphate (R08738)
- Chenodeoxycholoyl-CoA + AMP + Diphosphate <=> Chenodeoxycholate + CoA + ATP (R08743)
- ATP + Cholic acid + CoA <=> AMP + Diphosphate + Choloyl-CoA (R02794)
- ATP + 3alpha,7alpha,12alpha-Trihydroxy-5beta-cholestanoate + CoA <=> AMP + Diphosphate + 3alpha,7alpha,12alpha-Trihydroxy-5beta-cholestanoyl-CoA (R04580)

## Substrates
- ATP; cholate; CoA; (25R)-3alpha,7alpha,12alpha-trihydroxy-5beta-cholestan-26-oate

## Products
- AMP; diphosphate; choloyl-CoA; (25R)-3alpha,7alpha,12alpha-trihydroxy-5beta-cholestanoyl-CoA

## Pathways
- Primary bile acid biosynthesis (map00120)
- Secondary bile acid biosynthesis (map00121)
- Metabolic pathways (map01100)

The enzyme described above: cholate---CoA ligase
EC 6.2.1.7
Class: Ligases > Forming carbon-sulfur bonds > Acid-thiol ligases
Systematic name: cholate:CoA ligase (AMP-forming)
Also called: BAL; bile acid CoA ligase; bile acid coenzyme A ligase; choloyl-CoA synthetase; choloyl coenzyme A synthetase; cholic thiokinase; cholate thiokinase; cholic acid:CoA ligase; 3alpha,7alpha,12alpha-trihydroxy-5beta-cholestanoyl coenzyme A synthetase; 3alpha,7alpha,12alpha-trihydroxy-5beta-cholestanoate-CoA ligase; 3alpha,7alpha,12alpha-trihydroxy-5beta-cholestanoate-CoA synthetase; THCA-CoA ligase; 3alpha,7alpha,12alpha-trihydroxy-5beta-cholestanate---CoA ligase; 3alpha,7alpha,12alpha-trihydroxy-5beta-cholestanate:CoA ligase (AMP-forming); cholyl-CoA synthetase; trihydroxycoprostanoyl-CoA synthetase

## Comment
- Requires Mg2+ for activity. The mammalian enzyme is membrane-bound and catalyses the first step in the conjugation of bile acids with amino acids, converting bile acids into their acyl-CoA thioesters. Chenodeoxycholate, deoxycholate, lithocholate and trihydroxycoprostanoate can also act as substrates [7]. The bacterial enzyme is soluble and participates in an anaerobic bile acid 7 alpha-dehydroxylation pathway [5].

## Orthologs
- bile acid-coenzyme A ligase (baiB, K15868)
- solute carrier family 27 (fatty acid transporter), member 5 (SLC27A5, FATP5, K08748): human SLC27A5

## History
- EC 6.2.1.7 created 1961 (EC 6.2.1.29 created 1992, incorporated 2005), modified 2005

## References
- ELLIOTT WH. The enzymic activation of cholic acid by guinea-pig-liver microsomes. Biochem J 62:427-33 (1956) PMID:13303991
- ELLIOTT WH. The breakdown of adenosine triphosphate accompanying cholic acid activation by guinea-pig liver microsomes. Biochem J 65:315-21 (1957) PMID:13403911
- Prydz K et al. Subcellular localization of 3 alpha, 7 alpha-dihydroxy- and 3 alpha,7 alpha,12 alpha-trihydroxy-5 beta-cholestanoyl-coenzyme A ligase(s) in rat liver. J Lipid Res 29:997-1004 (1988) PMID:3183523
- Schepers L et al. Subcellular distribution and characteristics of trihydroxycoprostanoyl-CoA synthetase in rat liver. Biochem J 257:221-9 (1989) PMID:2521999
- Mallonee DH et al. The bile acid-inducible baiB gene from Eubacterium sp. strain VPI 12708 encodes a bile acid-coenzyme A ligase. J Bacteriol 174:2065-71 (1992) PMID:1551828
- Wheeler JB et al. Purification and characterization of a rat liver bile acid coenzyme A ligase from rat liver microsomes. Arch Biochem Biophys 348:15-24 (1997) PMID:9390170
- Falany CN et al. Molecular cloning and expression of rat liver bile acid CoA ligase. J Lipid Res 43:2062-71 (2002) PMID:12454267
